Reaction: water (CHEBI:15377) + dipeptide zwitterion (CHEBI:90799) => L-alpha-amino acid zwitterion (CHEBI:59869) + L-alpha-amino acid zwitterion (CHEBI:59869)

Catalytic residues:
- Asn308 (Asn175 in PDB 9pap chain A, CATH 3.90.70.10): activator, electrostatic stabiliser, hydrogen bond acceptor
- Gln152 (Gln19 in PDB 9pap chain A, CATH 3.90.70.10): electrostatic stabiliser, hydrogen bond donor
- Cys158 (Cys25 in PDB 9pap chain A, CATH 3.90.70.10): covalently attached, electrostatic stabiliser, hydrogen bond donor, nucleofuge, nucleophile, proton acceptor
- His292 (His159 in PDB 9pap chain A, CATH 3.90.70.10): electrostatic stabiliser, hydrogen bond acceptor, hydrogen bond donor, proton acceptor, proton donor
- Cys158 (Cys25 in PDB 9pap chain A, CATH 3.90.70.10), main-N: electrostatic stabiliser

Mechanism proposal 1 (rating 3 of 3): The reaction is a hydrolysis of a peptide, ester, thio-ester or thiono-ester bond, via a covalent intermediate, resulting from nucleophilic attack of the active-site thiol group on the carbonyl carbon of the amide or ester scissile bond.
Step 1. The thiolate of Cys25 attacks the carbonyl carbon of the peptide bond in a nucleophilic addition.
Step 2. The oxyanion initiates an elimination that cleaves the peptide bond, the released N-terminus of the protein deprotonates from His159.
Step 3. His159 deprotonates a water molecule, which attacks the carbonyl carbon of the cysteine bound intermediate in a nucleophilic substitution, resulting in the C-terminal product and the regeneration of the ground state of Cys25.
Step 4. Cys 25 accepts a proton from His 159 regenerating the native state of the active site.
Chemical components: bimolecular nucleophilic addition, enzyme-substrate complex formation, intermediate terminated, overall product formed, bimolecular nucleophilic substitution, native state of enzyme regenerated, enzyme-substrate complex cleavage, unimolecular elimination by the conjugate base, intermediate collapse, overall reactant used, intermediate formation, proton transfer
References: doi:10.1021/ja9711472; (PMID:11300780); (PMID:9233788); (PMID:7920263); (PMID:7845227); (PMID:27883128); (PMID:23862626)

The enzyme is papain (EC 3.4.22.2), M-CSA entry 174. Reference protein:  (P00784) of Carica papaya (Papaya).
Papin is a member of the thiol protease family, which is a large, well-studied group with a well-known "catalytic triad" motif in which a cysteine acts as the catalytic nucleophile, activated by His and Asn. Papin catalyses the hydrolysis of proteins with broad specificity for peptide bonds, but shows a marked preference for an amino acid bearing a large hydrophobic side chain at the P2 position and does not accept Val in P1'.
